N-desmethylvenlafaxine
organism not stated, Comparative Toxicogenomics Database, MeSH C434332

Interactions in context:
- CYP3A4 protein results in increased abundance of N-desmethylvenlafaxine (PMID 21840145)
- [CYP3A4 protein results in increased metabolism of Venlafaxine Hydrochloride] which results in increased abundance of N-desmethylvenlafaxine (PMID 21840145)
- [[CYP3A4 protein results in increased metabolism of Venlafaxine Hydrochloride] which results in increased abundance of N-desmethylvenlafaxine] which results in increased abundance of N,O-didesmethylvenlafaxine (PMID 21840145)
